Ggn (MGI:MGI:2181461)
GO-CAM causal activity model. Organism: Mus musculus.

Annotated activities:
- Ggn has identical protein binding; input Ggn [physical interaction: PMID 14982849]
- Ggn acts causally upstream of or within double-strand break repair [mutant phenotype: PMID 23451117]
- Ggn acts causally upstream of or within embryo implantation [mutant phenotype: PMID 23451117]
- Ggn acts causally upstream of or within intracellular protein localization [direct assay: PMID 14982849]
- Ggn has protein binding; input Ggnbp2 [physical interaction: PMID 15642376]
- Ggn has protein binding; input Ggnbp1 [physical interaction: PMID 15642376]
- Ggn has protein binding; input Brcc3 [physical interaction: PMID 23451117]
- Ggn has protein binding; input Oaz3 [physical interaction: PMID 15642376]
- Ggn has protein binding; input Fancd2 [physical interaction: PMID 23451117]
- Ggn has protein binding; input Fancl [physical interaction: PMID 12574169]
- Ggn has ubiquitin protein ligase binding; input Fancl [physical interaction: PMID 23451117]
Other statements:
- Ggn (located in cytoplasm) [direct assay: PMID 12574169]
- Ggn (located in nucleolus) [direct assay: PMID 12574169]
- Ggn (located in perinuclear region of cytoplasm) [direct assay: PMID 15642376]